MNXR129926: pyranose oxidase

Reaction: 2-Dehydro-D-glucose (MNXM1104378) + Tetrabromohydroquinone (MNXM169214) = D-glucose (MNXM1364061) + Tetrabromo-1,4-benzoquinone (MNXM169213)
Mass and charge balanced.
Compounds:
- 2-Dehydro-D-glucose (MNXM1104378; keggC:C02779), C6H10O6, charge 0, SMILES O=C1[C@H](O)O[C@H](CO)[C@@H](O)[C@@H]1O
- Tetrabromohydroquinone (MNXM169214; sabiorkM:25712), C6H2Br4O2, charge 0, SMILES OC1=C(Br)C(Br)=C(OBr)C(Br)=C1
- D-glucose (MNXM1364061; chebi:4167), C6H12O6, charge 0, SMILES OC[C@H]1OC(O)[C@H](O)[C@@H](O)[C@@H]1O
- Tetrabromo-1,4-benzoquinone (MNXM169213; sabiorkM:25564), C6Br4O2, charge 0, SMILES O=C1C(Br)=C(Br)C(=O)C(Br)=C1Br
EC numbers: 1.1.3.10 (pyranose oxidase)

The same reaction in each source database:
- SABIO-RK 10661: D-Glucose + Tetrabromo-1,4-benzoquinone = 2-Dehydro-D-glucose + Tetrabromohydroquinone
